# DIR1, putative lipid-transfer protein DIR1 (Arabidopsis thaliana)

Lipid-related gene in the LIPID MAPS Proteome Database (LMP011206). Gene ID 834904. UniProt Q8W453.

Synonyms: DEFECTIVE IN INDUCED RESISTANCE 1; DIR1
Alternate names: putative lipid-transfer protein DIR1
Cofactor: Name=Zn(2+); Xref=ChEBI:CHEBI:29105; Note=Binds 1 zinc ion per subunit.;
Disruption Phenotype: No visible phenotype under normal growth condition, but compromised pathogen-induced glycerol-3-phosphate- (G3P) and azelaic acid- (AA) dependent systemic acquired resistance (SAR). {ECO:0000269 PubMed:12353036, ECO:0000269 PubMed:23602565}.
Function: Putative lipid transfer protein required for systemic acquired resistance (SAR) long distance signaling. May interact with a lipid-derived molecule to promote long distance signaling associated with SAR. Together with AZI1, required for glycerol-3- phosphate- (G3P) and azelaic acid- (AA) induced systemic acquired resistance (SAR). Component of plant systemic immunity involved in priming defenses in a AA-dependent manner, by modulating production and/or translocation of a mobile signal(s) during SAR. {ECO:0000269 PubMed:12353036, ECO:0000269 PubMed:23602565}.
Induction: Induced by glycerol-3-phosphate (G3P). {ECO:0000269 PubMed:23602565}.
Similarity: Belongs to the A9/FIL1 family. {ECO:0000305}.
Subcellular Location: Secreted, extracellular space, apoplast {ECO:0000305}. Endoplasmic reticulum {ECO:0000269 PubMed:23602565}. Cell junction, plasmodesma {ECO:0000269 PubMed:23602565}.
Subunit: Self-interacts and binds to AZI1. {ECO:0000269 PubMed:18552128, ECO:0000269 PubMed:23602565}.
GO function: fatty acid binding (IDA); protein self-association (IDA); zinc ion binding (IDA)
GO process: lipid transport (IEA); systemic acquired resistance, salicylic acid mediated signaling pathway (IMP)
GO component: apoplast (IEA); endoplasmic reticulum (IDA); plasmodesma (IDA)
Domains: Bifunctional inhibitor/plant lipid transfer protein/seed storage helical domain